SLC7A11 regulates nutrient dependency of cancer cells
Amino acid transporter SLC7A11/xCT at the crossroads of regulating redox homeostasis and nutrient dependency of cancer. Pranavi Koppula, et al. Cancer Commun (Lond). 2018;38:12. PMC5993148, F3

SLC7A11 regulates nutrient dependency of cancer cells. This schematic represents cells with high expression of SLC7A11. a Under normal conditions, SLC7A11 exports large amounts of intracellular glutamate in exchange for extracellular cystine. Cystine imported by SLC7A11 is converted to cysteine that supports glutathione biosynthesis and ROS detoxification. However, SLC7A11-mediated glutamate export limits intracellular glutamate supply to the TCA cycle and mitochondrial respiration, rendering such cells more dependent on glucose and/or glutamine supply for survival and growth. Glutamine is the major precursor for glutamate. Glucose provides the major carbon source for the TCA cycle as well as NADPH for glutathione biosynthesis and ROS detoxification. b Under glucose-deprived conditions, cells with high expression of SLC7A11 lack adequate supplies to maintain the TCA cycle and mitochondrial respiration. In addition, cystine imported by SLC7A11 depletes NAPDH and induces ROS under glucose deprivation conditions, possibly because cystine conversion to cysteine consumes NADPH, which is largely provided by glucose. These events result in enhanced cell death of SLC7A11-high cancer cells under glucose starvation. OXPHOS oxidative phosphorylation, PPP pentose phosphate pathway, GLS glutaminase, αKG α-ketoglutarate, Cys cysteine

Possible Homo sapiens genes, matched automatically to the figure's text: SLC7A11, SLC3A2, GLS
